Pathway figure: Related mechanisms of TRPV3, TRPV4, and Orai1 in tumor angiogenesis
Paper: Calcium channels as pharmacological targets for cancer therapy. Xiaozhen Liu, et al. Clin Exp Med. 2025 Mar 25;25(1). PMC11937194, F4
Possible Homo sapiens genes, matched automatically to the figure's text: TRPV4, TRPV3, ORAI1

Caption: The related mechanisms of TRPV3, TRPV4, and Orai1 in tumor angiogenesis. TRPV4 facilitates tumor angiogenesis by regulating AA; TRPV3 modulates tumor angiogenesis via the HIF-1α and VEGF signaling pathway, and HIF-1α can induce the expression and secretion of VEGF. Orai1 is positive correlated with VEGFA, and plays a role in modulating the tumor angiogenesis
